An enzyme

Reaction
pyruvate + (E)-oct-2-enal = (S)-3-acetyloctanal + CO2

Reactions in KEGG
Pyruvate + trans-2-Octenal <=> (S)-3-Acetyloctanal + CO2 (R11141)

Substrates
pyruvate; (E)-oct-2-enal

Products
(S)-3-acetyloctanal; CO2

Pathways
Prodigiosin biosynthesis (map00333)
Metabolic pathways (map01100)
Biosynthesis of secondary metabolites (map01110)

The enzyme described above: 3-acetyloctanal synthase
EC 2.2.1.12
Class: Transferases > Transferring aldehyde or ketonic groups > Transketolases and transaldolases
Systematic name: pyruvate:(E)-oct-2-enal acetaldehydetransferase (decarboxylating)
Also called: pigD (gene name)

Comment
Requires thiamine diphosphate. The enzyme, characterized from the bacterium Serratia marcescens, participates in the biosynthesis of the antibiotic prodigiosin. The enzyme decarboxylates pyruvate, followed by attack of the resulting two-carbon fragment on (E)-oct-2-enal, resulting in a Stetter reaction. In vitro the enzyme can act on a number of alpha,beta-unsaturated carbonyl compounds, including aldehydes and ketones, and can catalyse both 1-2 and 1-4 carboligations depending on the substrate.

Orthologs
3-acetyloctanal synthase (pigD, K21428)

History
EC 2.2.1.12 created 2014

References
Williamson NR et al. Biosynthesis of the red antibiotic, prodigiosin, in Serratia: identification of a novel 2-methyl-3-n-amyl-pyrrole (MAP) assembly pathway, definition of the terminal condensing enzyme, and implications for undecylprodigiosin biosynthesis in Streptomyces. Mol Microbiol 56:971-89 (2005) PMID:15853884
Dresen C et al. The enzymatic asymmetric conjugate umpolung reaction. Angew Chem Int Ed Engl 49:6600-3 (2010) PMID:20669204
Kasparyan E et al. Asymmetric Stetter reactions catalyzed by thiamine diphosphate-dependent enzymes. Appl Microbiol Biotechnol 98:9681-90 (2014) PMID:24957249
